Protoporphyrin-IX biosynthesis in Burkholderia pseudomallei (strain K96243)

Class: Porphyrin-containing compound metabolism

Sub-pathway: 5-aminolevulinate from L-glutamyl-tRNA(Glu)
Step 1 of 2: Glutamyl-tRNA reductase, gene hemA (BPSL3072), UniProt Q63QF1, EC 1.2.1.70
  (S)-4-amino-5-oxopentanoate + tRNA(Glu) + NADP(+) = L-glutamyl-tRNA(Glu) + NADPH + H(+) [RHEA:12344]
  Evidence for the pathway: by sequence model
Step 2 of 2: Glutamate-1-semialdehyde 2,1-aminomutase, gene hemL (BPSL2623), UniProt Q63RP8, EC 5.4.3.8
  (S)-4-amino-5-oxopentanoate = 5-aminolevulinate [RHEA:14265]
  Cofactors: pyridoxal 5'-phosphate
  Location: Cytoplasm
  Evidence for the pathway: by sequence model

Sub-pathway: coproporphyrinogen-III from 5-aminolevulinate
Step 2 of 4: Porphobilinogen deaminase, gene hemC (BPSL1015), UniProt Q63W73, EC 2.5.1.61
  4 porphobilinogen + H2O = hydroxymethylbilane + 4 NH4(+) [RHEA:13185]
  Cofactors: dipyrromethane
  Evidence for the pathway: by sequence model
Step 4 of 4: Uroporphyrinogen decarboxylase, gene hemE (BPSL3391), UniProt Q63PI5, EC 4.1.1.37
  uroporphyrinogen III + 4 H(+) = coproporphyrinogen III + 4 CO2 [RHEA:19865]
  Location: Cytoplasm
  Function: Catalyzes the decarboxylation of four acetate groups of uroporphyrinogen-III to yield coproporphyrinogen-III.
  Evidence for the pathway: by sequence model

Sub-pathway: protoporphyrinogen-IX from coproporphyrinogen-III (O2 route)
Step 1 of 1: Oxygen-dependent coproporphyrinogen-III oxidase, gene hemF (BPSL1163), UniProt Q63VT1, EC 1.3.3.3
  coproporphyrinogen III + O2 + 2 H(+) = protoporphyrinogen IX + 2 CO2 + 2 H2O [RHEA:18257]
  Cofactors: a divalent metal cation
  Location: Cytoplasm
  Function: Involved in the heme biosynthesis. Catalyzes the aerobic oxidative decarboxylation of propionate groups of rings A and B of coproporphyrinogen-III to yield the vinyl groups in protoporphyrinogen-IX.
  Evidence for the pathway: by sequence model
